Causal activity model. Organism: Schizosaccharomyces pombe.

1. protein-membrane adaptor activity, enabled by ubx2
   occurs in: endoplasmic reticulum membrane
   part of: ERAD pathway
   is constitutively upstream of step 11 (hrd1 transmembrane protein transporter activity); step 16 (cdc48 ATP-dependent protein disaggregase activity)
2. mannosyl-oligosaccharide 1,2-alpha-mannosidase activity, enabled by mns1 [biological aspect of ancestor, evidence, mutant phenotype: GO_REF:0000033, GO_REF:0000116, PMID 16079177]
   occurs in: endoplasmic reticulum membrane [GO_REF:0000036]
   part of: ERAD pathway [GO_REF:0000033]
   provides input for step 3 (mnl1 calcium ion binding) [biological aspect of ancestor, evidence, mutant phenotype: GO_REF:0000033, GO_REF:0000116, PMID 16079177]
3. calcium ion binding, enabled by mnl1 [evidence: GO_REF:0000002]
   occurs in: endoplasmic reticulum quality control compartment [GO_REF:0000108]
   part of: endoplasmic reticulum mannose trimming [GO_REF:0000002]
   provides input for step 4 (yos9 molecular sensor activity) [evidence: GO_REF:0000002]
4. molecular sensor activity, enabled by yos9
   occurs in: endoplasmic reticulum lumen [GO_REF:0000033]
   part of: ERAD pathway [GO_REF:0000002, GO_REF:0000033]
   provides input for step 10 (hrd3 ubiquitin-like ligase-substrate adaptor activity) [no data found: GO_REF:0000015]
5. transmembrane protein transporter activity, enabled by der1 (part of Hrd1p ubiquitin ligase complex)
   occurs in: endoplasmic reticulum membrane [GO_REF:0000033]
   part of: ERAD pathway [GO_REF:0000033]
   provides input for step 12 (hrd1 ubiquitin protein ligase activity)
6. protein complex scaffold activity, enabled by hrd3 (part of Hrd1p ubiquitin ligase complex)
   occurs in: endoplasmic reticulum membrane [GO_REF:0000024]
   part of: ERAD pathway [GO_REF:0000024]
   is constitutively upstream of step 11 (hrd1 transmembrane protein transporter activity)
7. ubiquitin-protein transferase activator activity, enabled by cue1 (part of Hrd1p ubiquitin ligase complex) [direct assay: PMID 31397327]
   occurs in: endoplasmic reticulum membrane
   part of: ERAD pathway [GO_REF:0000024]
   directly positively regulates (+) step 8 (ubc7 ubiquitin conjugating enzyme activity) [direct assay: PMID 31397327]
8. ubiquitin conjugating enzyme activity, enabled by ubc7 [author statement supported by traceable reference, biological aspect of ancestor, direct assay: GO_REF:0000033, PMID 19520858, PMID 9154838]
   occurs in: endoplasmic reticulum [GO_REF:0000033]
   part of: ERAD pathway [GO_REF:0000033, PMID 19520858]
   is constitutively upstream of step 12 (hrd1 ubiquitin protein ligase activity) [author statement supported by traceable reference, biological aspect of ancestor, direct assay: GO_REF:0000033, PMID 19520858, PMID 9154838]
9. protein folding chaperone, enabled by bip1 [biological aspect of ancestor: GO_REF:0000033]
   occurs in: endoplasmic reticulum lumen [GO_REF:0000024, GO_REF:0000033, PMID 1373379]
   part of: protein folding in endoplasmic reticulum
   provides input for step 10 (hrd3 ubiquitin-like ligase-substrate adaptor activity) [biological aspect of ancestor: GO_REF:0000033]
10. ubiquitin-like ligase-substrate adaptor activity, enabled by hrd3 (part of Hrd1p ubiquitin ligase complex)
   occurs in: endoplasmic reticulum membrane [GO_REF:0000024]
   part of: ERAD pathway [GO_REF:0000024]
   provides input for step 11 (hrd1 transmembrane protein transporter activity)
11. transmembrane protein transporter activity, enabled by hrd1 (part of Hrd1p ubiquitin ligase complex)
   occurs in: endoplasmic reticulum membrane
   part of: ERAD pathway [GO_REF:0000033, PMID 19520858]
   provides input for step 12 (hrd1 ubiquitin protein ligase activity)
12. ubiquitin protein ligase activity, enabled by hrd1 (part of Hrd1p ubiquitin ligase complex) [biological aspect of ancestor, direct assay, mutant phenotype: GO_REF:0000033, PMID 19520858]
   occurs in: endoplasmic reticulum membrane
   part of: ERAD pathway [GO_REF:0000033, PMID 19520858]
   provides input for step 14 (npl4 molecular adaptor activity) [biological aspect of ancestor, direct assay, mutant phenotype: GO_REF:0000033, PMID 19520858]; step 13 (ufd1 polyubiquitin modification-dependent protein binding) [biological aspect of ancestor, direct assay, mutant phenotype: GO_REF:0000033, PMID 19520858]
13. polyubiquitin modification-dependent protein binding, enabled by ufd1 [biological aspect of ancestor: GO_REF:0000033]
   occurs in: cytosol [PMID 16823372]
   part of: ERAD pathway [GO_REF:0000033]
   provides input for step 16 (cdc48 ATP-dependent protein disaggregase activity) [biological aspect of ancestor: GO_REF:0000033]
14. molecular adaptor activity, enabled by npl4
   occurs in: cytosol [PMID 16823372]
   part of: ERAD pathway [GO_REF:0000024, GO_REF:0000033]
   provides input for step 16 (cdc48 ATP-dependent protein disaggregase activity)
15. protein-membrane adaptor activity, enabled by ubx2
   occurs in: endoplasmic reticulum membrane
   part of: ERAD pathway
   is constitutively upstream of step 16 (cdc48 ATP-dependent protein disaggregase activity)
16. ATP-dependent protein disaggregase activity, enabled by cdc48 [author statement supported by traceable reference: PMID 29153394]
   occurs in: cytosol [GO_REF:0000033, PMID 16823372]
   part of: retrograde protein transport, ER to cytosol [GO_REF:0000033]
   provides input for step 19 (ufd2 ubiquitin-ubiquitin ligase activity) [author statement supported by traceable reference: PMID 29153394]; step 18 (ngl1 peptide-N4-(N-acetyl-beta-glucosaminyl)asparagine amidase activity) [author statement supported by traceable reference: PMID 29153394]; step 17 (otu1 cysteine-type deubiquitinase activity) [author statement supported by traceable reference: PMID 29153394]
17. cysteine-type deubiquitinase activity, enabled by otu1 [biological aspect of ancestor, sequence similarity: GO_REF:0000024, GO_REF:0000033]
   occurs in: cytosol
   part of: ERAD pathway [GO_REF:0000033]
18. peptide-N4-(N-acetyl-beta-glucosaminyl)asparagine amidase activity, enabled by ngl1 [direct assay: PMID 18279662, PMID 18616168]
   occurs in: cytosol [PMID 16823372]
   part of: ERAD pathway [PMID 18279662]
   is constitutively upstream of step 20 (dsk2 polyubiquitin modification-dependent protein binding) [direct assay: PMID 18279662, PMID 18616168]
19. ubiquitin-ubiquitin ligase activity, enabled by ufd2 [biological aspect of ancestor, evidence: GO_REF:0000002, GO_REF:0000033]
   occurs in: cytosol
   part of: ERAD pathway [GO_REF:0000002, GO_REF:0000033]
   provides input for step 20 (dsk2 polyubiquitin modification-dependent protein binding) [biological aspect of ancestor, evidence: GO_REF:0000002, GO_REF:0000033]
20. polyubiquitin modification-dependent protein binding, enabled by dsk2 [biological aspect of ancestor, direct assay: GO_REF:0000033, PMID 11584278]
   occurs in: cytosol [GO_REF:0000033, PMID 16823372]
   part of: ERAD pathway [GO_REF:0000024]
   is constitutively upstream of step 21 (rhp23 polyubiquitin modification-dependent protein binding) [biological aspect of ancestor, direct assay: GO_REF:0000033, PMID 11584278]
21. polyubiquitin modification-dependent protein binding, enabled by rhp23 [biological aspect of ancestor: GO_REF:0000033]
   occurs in: cytosol [GO_REF:0000033, PMID 16823372]
   part of: ERAD pathway [GO_REF:0000024]

Gene products: bip1, cdc48, cue1, der1, dsk2, hrd1, hrd3, mnl1, mns1, ngl1, npl4, otu1, rhp23, ubc7, ubx2, ufd1, ufd2, yos9

Model: ERAD (Lumen and Membrane, Hrd1 ligase dependant)
General: Ubx2 recruits Cdc48 to the ERAD complexes (both Hrd1's and Doa10's), Doa10 is not strictly a ER protein quality control; it operates on cytosolic proteins ERAD is not all QC, some adaptors detect functional proteins (quantity control) ERAD is not a response to stress, its a constitutive pathway